Relations of Homo sapiens FAM177B in Comparative Toxicogenomics Database, through Pathway Commons

FAM177B is affected by (-)-epigallocatechin 3-gallate [PMID 22079256]; Arsenic [PMID 25304211]; S-(1,2-dichlorovinyl)-L-cysteine [PMID 35811015]; cadmium atom [PMID 24376830, 35301059]; lipopolysaccharide [PMID 35811015]; potassium chromate [PMID 22079256].